Signed pathway graph from BioCarta. Organism: Homo sapiens.

- CMV activates or gives rise to (+) MAP2K3; MAP3K1; PI3K; CMV; MAP2K1
- PI3K activates or gives rise to (+) PIP3; NF-kappa-B; CREB1; SP1
- MAP3K1 activates or gives rise to (+) NF-kappa-B; MAPK14; SP1; CREB1
- PIP2 activates or gives rise to (+) PIP3
- PIP3 activates or gives rise to (+) PDPK1
- PDPK1 activates or gives rise to (+) AKT1
- MAPK1 activates or gives rise to (+) SP1; CREB1; NF-kappa-B; MAPK1; MAPK3
- MAPK1 promotes (+) viral genome replication (process)
- MAP2K1 activates or gives rise to (+) MAPK3; MAP2K2
- MAP2K2 activates or gives rise to (+) MAPK3; MAP2K2; MAP2K1
- MAPK3 activates or gives rise to (+) SP1; CREB1; NF-kappa-B; MAPK1
- MAPK3 promotes (+) viral genome replication (process)
- MAP2K3 activates or gives rise to (+) MAP2K6; MAPK14
- MAP2K6 activates or gives rise to (+) MAPK14; MAP2K6; MAP2K3
- MAPK14 activates or gives rise to (+) RB1; SP1; CREB1; NF-kappa-B
- MAPK14 promotes (+) viral genome replication (process)
- NF-kappa-B promotes (+) viral genome replication (process)
- CREB1 promotes (+) viral genome replication (process)
- SP1 promotes (+) viral genome replication (process)
- RB1 promotes (+) viral genome replication (process)

Genes (13): AKT1, CREB1, MAP2K1, MAP2K2, MAP2K3, MAP2K6, MAP3K1, MAPK1, MAPK14, MAPK3, PDPK1, RB1, SP1

Pathway: human cytomegalovirus and map kinase pathways